# The P-type ATPase (P-ATPase) Superfamily (TC 3.A.3) (part 2 of 6)

Transporter Classification Database family. Class 3: Primary Active Transporters; subclass 3.A: P-P-bond-hydrolysis-driven transporters. Superfamily: P-type ATPase (P-ATPase) Superfamily. 266 transport systems.

3.A.3.2.7  The sarco/endoplasmic reticulum Ca2+ -ATPase, SERCA2b or ATP2A2, is encoded by the ATP2A2 gene. Mutatioins give rise to Darier''s disease; the spectrum of mutations have been related to patients' phenotypes (Ahn et al., 2003; Godic et al. 2010). SERCA1 functions as a heat generator in mitochondria of brown adipose tissue (de Meis et al., 2006). It normally functions as a Ca2+:H+ antiporter (Karjalainen et al., 2007). Capsaicin converts SERCA to a Ca2+ non-transporting ATPase that generates heat, and is thus a natural drug that augments uncoupled SERCA, resulting in thermogenesis (Mahmmoud, 2008b). Oligomeric interactions of the N-terminus of sarcolipin with the Ca-ATPase have been documented (Autry et al., 2011), and these interactions also uncouple ATP hydrolysis from Ca2+ transport (Sahoo et al. 2015) resulting in thermogenesis. TMS 11, absent in SERCA1a and SERCA2a, functions in regulation (Gorski et al. 2012). The bovine SERCA has also been crystallized (2.9 Å resolution; Sacchetto et al., 2012). These enzymes are regulated differentially by phospholamban (PLN; 1.A.50.1.1) and sarcolipin (SLN; 1.A.50.2.1) as noted above (Gorski et al. 2013). SERCA2 is regulated by TMEM64 (9.B.27.5.1), a 380 aa 6 TMS membrane protein of the DedA family (TC# 9.B.27) which regulates Ca2+ oscillations by direct interaction with CIRCA2, modulating its activity and influencing osteoblast differentiation (Kim et al. 2013). Animal SERCAs are inhibited by three short single (C-terminal) TMS membrane proteins, phospholamban (TC# 1.A.50.1), sarcolipin (1.A.50.2) and myoregulin (1.A.50.3), and the inhibitory actions of these peptides on SERCA are counteracted by a peptide called DWORF (Dwarf ORF) (Nelson et al. 2016; Anderson et al. 2015). Small ankyrin 1 (sAnk1; TC#8.A.28.1.2) and sarcolipin (TC# 1.A.50.2.1) interact in their transmembrane domains to regulate SERCA (Desmond et al. 2017). Reduced SERCA function preferentially affects Wnt signaling by retaining E-cadherin in the endoplasmic reticulum and promotes apoptosis (Suisse and Treisman 2019). There is strong coupling between the chronological order of deprotonation, the entry of water molecules into the TM region, and the opening of the cytoplasmic gate. Deprotonation of E309 and E771 is sequential with E309 being the first to lose the proton. Deprotonation promotes the opening of the cytoplasmic gate but leads to a productive gating transition only if it occurs after the transmembrane domain has reached an intermediate conformation (Rui et al. 2018). Coordination at cation binding sites I and II is optimized for Ca2+ and to a lesser extent for Mg2+ and K+ (Sun et al. 2019). Methyglyoxal reacts with and inhibits SERCA (Zizkova et al. 2018). The phospholamban pentamer alters the function of SERCA (Glaves et al. 2019). TMS11 followed by the luminal tail is inhibitory. Inoue et al. 2019 determined the crystal structures of SERCA2b and its C-terminal splicing variant SERCA2a, both in the E1-2Ca2+-adenylylmethylenediphosphonate (AMPPCP) state. TMS11 is located adjacent to TMS10 and interacts weakly with a part of the L8/9 loop as well as the N-terminal end of TMS10, thereby inhibiting the SERCA2b catalytic cycle (Inoue et al. 2019). Accordingly, mutational disruption of the interactions between TMS11 and its neighboring residues caused SERCA2b to display SERCA2a-like ATPase activity. The authors proposed that TMS11 serves as a key modulator of SERCA2b activity by fine-tuning the intramolecular interactions with other transmembrane regions. Kabashima et al. 2020 revealed what ATP binding does to the Ca2+ pump and how nonproductive phosphoryl transfer is prevented in the absence of Ca2+. They reported that the A-domain takes an E1 position, and the N-domain occupies exactly the same position as that in the E1.ATP.2Ca2+ state relative to the P-domain. As a result, ATP is properly delivered to the phosphorylation site. Yet phosphoryl transfer never takes place without filling the two transmembrane Ca2+-binding sites. This explains what ATP binding does to SERCA, and how nonproductive phosphorylation is prevented in E2 (Kabashima et al. 2020). Nonannular lipid binding is not necessary for the stability of the E2 state but may become functionally significant during the E2-to-E1 transition (Espinoza-Fonseca 2019). Structural changes induced by the binding of rutin arachidonate to SERCA1a may shift proton balance near the titrable residues Glu771 and Glu309 into neutral species, hence preventing the binding of calcium ions to the transmembrane binding sites and thus affecting calcium homeostasis (Rodríguez and Májeková 2020). SERCA2a is a key protein in the Ca2+ cycle during heart failure (Zhihao et al. 2020). Covalent conjugates of fullerene derivatives with xanthene dyes inhibit SERCA (Tatyanenko et al. 2020). Autophosphorylation of the pump with two bound Ca2+ ions triggers a large conformational change that opens a gate on the luminal side of the membrane allowing the release of the ions. In response to phosphorylation, the cytoplasmic domains are partially reconfigured into an intermediate state on the path toward the E2 state with a closed luminal gate (Thirman et al. 2021). In preB cells, loss of SERCA2 leads to reduced V(D)J recombination kinetics due to diminished RAG-mediated DNA cleavage (Chen et al. 2021). A series of structural changes may accompany the ordered dissociation of ADP, the A-domain rotation, and the rearrangement of the transmembrane (TM) helices. The luminal gate then opens to release Ca2+ toward the SR lumen. Intermediate structures on the pathway are stabilized by transient sidechain interactions between the A- and P-domains. Lipid molecules between TM helices play a key role in the stabilization (Kobayashi et al. 2021). Structural bases for the conformational and functional regulation of human SERCA2b have been reported (Zhang and Inaba 2022). DWARF interacts with SERCA and phospholamban (PLB), counteracting the inhibitory effect of PLB on SERCA (Rustad et al. 2023). p300-mediated acetylation of SERCA2a is a critical post-translational modification that decreases the pump's function and contributes to cardiac impairment in heart failure (Gorski et al. 2023). Therapeutic approaches targeting SERCA2 and associated proteasomes might protect against Cd2+-induced cytotoxicity and renal injury (Li et al. 2023). SERCA2 phosphorylation at serine 663 is a key regulator of Ca2+ homeostasis in heart diseases (Gonnot et al. 2023). The E protein of SARS-CoV-2 perturbes Ca2+ homeostasis. It is structurally similar to regulins such as phospholamban, that regulate the sarco/endoplasmic reticulum calcium ATPases (SERCA). The SARS-CoV-2 E protein affects SERCA as an exoregulin and forms oligomers with regulins, and thus alters the monomer/multimer regulin ratio thereby influencing their interactions with SERCAs. A direct interaction between E protein and SERCA2b results in a decrease in SERCA-mediated ER Ca2+ reload (Berta et al. 2024). Alarin regulates RyR2 and SERCA2 to improve cardiac function in heart failure with preserved ejection fraction (Li et al. 2024).
Example: SERCA2b of Homo sapiens (P16615) [Animals]
Protein: ATP2A2 (P16615) - Sarcoplasmic/endoplasmic reticulum calcium ATPase 2 - Homo sapiens (Human) - 11 TMS - Endoplasmic reticulum membrane / Multi-pass membrane protein
Structures: 5ZTF, 6JJU, 6LLE, 6LLY, 6LN5, 6LN6, 6LN7, 6LN8, 6LN9, 7BT2
OMIM: 101900, 108740, 124200
PMIDs: 2844796, 15489334, 14749390, 15302935, 16399855, 17081983, 18691976, 18669648, 18971376, 19690332, 19608861, 10441323, 10441324, 10441325, 10080178, 12542527
Pfam: PF00689, PF00690, PF00122, PF00702

3.A.3.2.8  Ca2+-ATPase (efflux) with broad Ca2+ dependence (3.2-320 μm). Probably inhibited by cipargamin and SJ1733 (Meier et al. 2018).
Example: PfATPase4 of Plasmodium falciparum [Protozoa]
Substrates: calcium(2+)
Protein: Q27724 - PfATPase4 - Plasmodium falciparum - 6 TMS - Basal cell membrane / Multi-pass membrane protein
PMIDs: 8813672
Pfam: PF00689, PF00690, PF00122, PF00702

3.A.3.2.9  Ca2+,Mn2+-ATPase, hSPCA2 (ATP2C2) (efflux). 64% identical to hSPCA1 (TC #3.A.3.2.5) but lower affinity for Ca2+ and more restricted tissue distribution (brain and testis); present in the trans-Golgi network. May function in Mn2+ detoxification (Xiang et al., 2005). AnimalshSPCA2 of Homo sapiens (NP_055676)
Substrates: calcium(2+), manganese(2+)
Protein: ATP2C2 (O75185) - Calcium-transporting ATPase type 2C member 2 - Homo sapiens (Human) - 10 TMS - Membrane / Multi-pass membrane protein
OMIM: 613082
PMIDs: 15831496, 9734811, 14702039, 17974005, 15616553, 18669648
Pfam: PF00689, PF00690, PF00122, PF00702

3.A.3.2.10  The autoinhibited, calmodulin-binding Ca2+-ATPase, isoform 8, ACA8 (Baekgaard et al., 2006)PlantsACA8 of Arabidopsis thaliana (Q9LF79)
Substrates: calcium(2+)
Protein: ACA8 (Q9LF79) - Calcium-transporting ATPase 8, plasma membrane-type - Arabidopsis thaliana (Mouse-ear cress) - 12 TMS - Cell membrane / Multi-pass membrane protein
Structures: 2M73, 4AQR
PMIDs: 10938365, 10718197, 14593172, 14506206, 15308754, 17586839, 19376835
Pfam: PF00689, PF00690, PF00122, PF00702

3.A.3.2.11  Plastid Envelope Ca2+ ATPase, PEA1 (lacks a C-terminal calmodulin domain)PlantsPEA1 of Arabidopsis thaliana (Q37145)
Substrates: calcium(2+)
Protein: ACA1 (Q37145) - Calcium-transporting ATPase 1 - Arabidopsis thaliana (Mouse-ear cress) - 12 TMS - Plastid / Multi-pass membrane protein
PMIDs: 8234257, 11130712
Pfam: PF00689, PF00690, PF00122, PF00702

3.A.3.2.12  Endomembrane plasma membrane-type Ca2+ ATPase, ACA2 (Arabidopsis Ca2+ ATPase isoform 2) (lacks a C-terminal calmodulin domain, but activity is stimulated 5x by calmodulin which binds to an N-terminal inhibitory domain (Harper et al., 1998; Kamrul Huda et al. 2013).
Example: ACA2 of Arabidopsis thaliana (O81108) [Plants]
Substrates: calcium(2+)
Protein: ACA2 (O81108) - Calcium-transporting ATPase 2, plasma membrane-type - Arabidopsis thaliana (Mouse-ear cress) - 10 TMS - Endoplasmic reticulum membrane / Multi-pass membrane protein
Structures: 2M7E
PMIDs: 9422775, 10617198, 14593172, 10823962
Pfam: PF00689, PF00690, PF00122, PF00702

3.A.3.2.13  Endoplasmic reticular (ER)-type Ca2+/Mn2+ ATPase, ECA1; 80% identical to and orthologous to the Medicago truncatula MCA8 protein of 1081 aas (F9W2W4). 42 P-type II Ca2+ ATPase genes have been found in Triticum aestivum. which may play roles in plant growth, development and signalling during abiotic and biotic stresses (Taneja and Upadhyay 2018).
Example: ECA1 of Arabidopsis thaliana (P92939) [Plants]
Substrates: calcium(2+), manganese(2+)
Protein: ECA1 (P92939) - Calcium-transporting ATPase 1, endoplasmic reticulum-type - Arabidopsis thaliana (Mouse-ear cress) - 10 TMS - Endoplasmic reticulum membrane / Multi-pass membrane protein
PMIDs: 9238019, 11130712, 12226493
Pfam: PF00689, PF00690, PF00122, PF00702

3.A.3.2.14  Autoinhibited Ca2+ ATPase (ACA9) (expressed in pollen plasma membrane and required for male fertility), calmodulin-binding (Schiøtt et al., 2004).
Example: ACA9 of Arabidopsis thaliana (Q9LU41) [Plants]
Substrates: calcium(2+)
Protein: ACA9 (Q9LU41) - Calcium-transporting ATPase 9, plasma membrane-type - Arabidopsis thaliana (Mouse-ear cress) - 10 TMS - Membrane / Multi-pass membrane protein
PMIDs: 10819329
Pfam: PF00689, PF00690, PF00122, PF00702

3.A.3.2.15  Plasma membrane Ca2+ ATPase, Mca1 (Kraev et al., 1999)AnimalsMca1 of Caenorhabditis elegans (O45215)
Substrates: calcium(2+)
Protein: O45215 - Cation-transporting ATPase aka mca-1 - Caenorhabditis elegans - 8 TMS - Membrane / Multi-pass membrane protein
PMIDs: 9933625, 9851916
Pfam: PF00689, PF00690, PF00122, PF00702

3.A.3.2.16  Golgi Ca2+, Mn2+ ATPase, PMR1 (Van Baelen et al., 2001). (The human orthologue ATP2Cl, TC#3.A.3.2.5, causes Hailey-Hailey disease.)AnimalsPMR1 of Caenorhabditis elegans (Q9XTG4)
Substrates: calcium(2+), manganese(2+)
Protein: Q9XTG4 - Cation-transporting ATPase aka pmr1 - Caenorhabditis elegans - 10 TMS - Membrane / Multi-pass membrane protein
PMIDs: 11134055, 9851916
Pfam: PF00689, PF00690, PF00122, PF00702

3.A.3.2.17  Intracellular (contractile vacuole) Ca2+ ATPase, PatA (lacks the C-terminal calmodulin domain of most plasma membrane Ca2+ ATPases) (Moniakis et al., 1995)Slime moldsPatA of Dictyostelium discoideum (P54678)
Substrates: calcium(2+)
Protein: patA (P54678) - Calcium-transporting ATPase PAT1 - Dictyostelium discoideum (Social amoeba) - 8 TMS - Contractile vacuole membrane / Multi-pass membrane protein
PMIDs: 7499325, 15875012, 9885293
Pfam: PF00689, PF00690, PF00122, PF00702

3.A.3.2.18  The acidocalcisome (vacuole) Ca2+/H+ ATPase TgA1 (involved in Ca2+ homeostasis, vacuolar polyphosphate storage and virulence) (Luo et al., 2005).ProtozoaTgA1 of Toxoplasma gondii (Q9N694)
Substrates: calcium(2+), hydron
Protein: Q9N694 - Cation-transporting ATPase aka TgA1 - Toxoplasma gondii - 10 TMS - Cell membrane / Multi-pass membrane protein
PMIDs: 11226155
Pfam: PF00689, PF00690, PF00122, PF00702

3.A.3.2.19  Endomembrane (Golgi) Ca2+/Mn2+-ATPase, ECA3 (one of 4 close paralogues in A. thaliana (Mills et al., 2008; Kamrul Huda et al. 2013). It has 998 aas and 10 TMSs in a 2 + 2 + 6 TMS arrangement. ECA3 localizes to the trans-Golgi apparatus and plays a role in response to Mn2+ deficiency with severe effects seen in an eca3 nramp1 (see TC# 2.A.55.2.4) nramp2 triple mutant under low Mn2+ supply. ECA3 plays a minor role in Mn-toxicity tolerance, but only when the cis-Golgi-localized MTP11 (TC# 3.A.3.2.19) is non-functional (Farthing et al. 2023). The trans-Golgi-localized MTP10 plays a role in Mn2+-toxicity tolerance, but only in mutants when MTP8 and MTP11 are non-functional.
Example: ECA3 of Arabidopsis thaliana (Q0WP80) [()., Plants]
Substrates: calcium(2+), manganese(2+)
Protein: ECA3 (Q9SY55) - Calcium-transporting ATPase 3, endoplasmic reticulum-type - Arabidopsis thaliana (Mouse-ear cress) - 12 TMS - Endosome membrane / Multi-pass membrane protein
PMIDs: 10433975, 18024560, 18567829, 11130712
Pfam: PF00689, PF00690, PF00122, PF00702

3.A.3.2.20  Putative Ca2+ ATPase Cac1 (possible pseudogene?)
Example: Cac1 of Clostridium acetobutylicum (Q97JK5) [Firmicutes]
Substrates: calcium(2+)
Protein: Q97JK5 - Cation transport ATPase - Clostridium acetobutylicum - 10 TMS - Secreted
PMIDs: 11466286
Pfam: PF00690, PF00122

3.A.3.2.21  Putative Ca2+ ATPase, Pmo1
Example: Pmo1 of Petrotoga mobilis (A9BJX0) [Thermotogales]
Substrates: calcium(2+)
Protein: A9BJX0 - Calcium-translocating P-type ATPase, PMCA-type - Petrotoga mobilis (strain DSM 10674 / SJ95) - 10 TMS - Secreted
Pfam: PF00689, PF00690, PF00122, PF00702

3.A.3.2.22  Putative Ca2+ ATPase, Sth1
Example: Sth1 of Streptococcus thermophilus (Q5M0A4) [Firmicutes]
Substrates: calcium(2+)
Protein: Q5M0A4 - Calcium transporter P-type ATPase - Streptococcus thermophilus (strain CNRZ 1066) - 12 TMS - Membrane / Multi-pass membrane protein
PMIDs: 15543133
Pfam: PF00689, PF00690, PF00122, PF00702

3.A.3.2.23  Putative Ca2+ ATPase most similar to Golgi Ca2+ ATPases of eukaryotes
Example: Putative Ca2+ ATPase of Methanococcus vannielii (A6URW9) [Archaea]
Substrates: calcium(2+)
Protein: A6URW9 - ATPase, P-type (Transporting), HAD superfamily, subfamily IC - Methanococcus vannielii - 10 TMS - Secreted
Pfam: PF00689, PF00690, PF00122, PF00702

3.A.3.2.24  Putative Ca2+-ATPase (48% identical to 3.A.3.2.23) (like Golgi Ca2+-ATPases of eukaryotes)
Example: Putative Ca2+-ATPase of Aguifex aeolicus (O66938) [Bacteria]
Substrates: calcium(2+)
Protein: O66938 - Cation transporting ATPase (E1-E2 family) - Aquifex aeolicus - 10 TMS - Secreted
PMIDs: 9537320
Pfam: PF00689, PF00690, PF00122, PF00702

3.A.3.2.25  Plasma membrane Ca2+-ATPase, isoform 1a (PMCA1) (78% identical to PMCA4 (TC# 3.A.3.2.1)). Maitotoxin converts it into a Ca2+-permeable nonselective cation channel (Sinkins et al., 2009). The C-terminal tail contains most of the regulatory sites including that for calmodulin. The pump is also regulated by acidic phospholipids, kinases, a dimerization process, and numerous protein interactors. In mammals, four genes code for the four basic isoforms. Isoform complexity is increased by alternative splicing of primary transcripts. Pumps 2 and 3 are expressed preferentially in the nervous system (Calì et al. 2017). This enzyme has two essential auxillary subunits, basigin and neuroplastin (NPTN), and the 3-d structure of the complex of PMCA1 with NPTN has been solved at 3.9 Å resolution (Gong et al. 2018). Methylene blue activates PMCA activity and cross-interacts with amyloid beta-peptide, blocking Abeta-mediated PMCA inhibition (Berrocal et al. 2018). Mutations leading to pathological neurooplastin (Np) variants, as exemplified by deafness causing Np mutants, can affect Np-dependent Ca2+ regulatory mechanisms and may potentially cause intellectual and cognitive deficits in humans (Liang et al. 2024).
Example: PMCA1 of Homo sapiens (P20020) [Animals]
Substrates: calcium(2+)
Protein: ATP2B1 (P20020) - Plasma membrane calcium-transporting ATPase 1 - Homo sapiens (Human) - 10 TMS - Cell membrane / Multi-pass membrane protein
Structures: 6A69
OMIM: 108731
PMIDs: 2844759, 8386431, 8396145, 2528729, 1332771, 8245032, 7989379, 7694502, 2548572, 1827443, 17081983, 18669648, 9020386
Pfam: PF12424, PF00689, PF00690, PF00122, PF00702

3.A.3.2.26  The M535L virus Ca2+/Mn2+ efflux pump (transcribed during viral infection) (Bonza et al., 2010)
Example: M535L Ca2+ pump of Paramecium bursaria chlorella virus, MT325 (A7IUR5) [Virus]
Substrates: calcium(2+), manganese(2+)
Protein: A7IUR5 - Putative uncharacterized protein M535L - Paramecium bursaria Chlorella virus MT325 (PBCV-MT325) - 11 TMS
PMIDs: 17023017
Pfam: PF00689, PF00690, PF00122, PF00702

3.A.3.2.27  Plasma Membrane Ca2+-type ATPase, NCA-2 (most like 3.A.3.2.2) (Bowman et al., 2011).
Example: NCA-2 of Neurospora crassa (Q9UUY2) [Fungi]
Substrates: calcium(2+)
Protein: Q9UUY2 - Putative calcium P-type ATPase - Neurospora crassa - 10 TMS
PMIDs: 10712689
Pfam: PF00689, PF00690, PF00122, PF00702

3.A.3.2.28  The probable Mg2+/Ca2+ ATPase antiporter (catalyzes Mg2+ uptake and Ca2+ efflux in a single coupled step; Neef et al. 2011)
Example: Antiporter of Streptococcus pneumoniae (Q04JJ5) [Bacteria]
Substrates: calcium(2+), manganese(2+)
Protein: Q04JJ5 - Cation-transporting ATPase, E1-E2 family protein - Streptococcus pneumoniae serotype 2 (strain D39 / NCTC 7466) - 10 TMS
PMIDs: 17041037
Pfam: PF00689, PF00690, PF00122, PF00702

3.A.3.2.29  The putative Ca+ ATPase with an extra C-terminal TMS followed by a lysin (LysM) domain of ~210aas. LysM domains are often found in cell wall degradative enzymes and have peptidoglycan binding sites. Found in Nitrosococcus oceani as well as Nitrosococcus halophilus. The ATPase domain is 46% identical to 3.A.3.2.4.
Example: Putative Ca2+ ATPase of Nitrosococcus halophilus (D5C355) [Bacteria]
Substrates: calcium(2+)
Protein: D5C355 - ATPase, P-type (Transporting), HAD superfamily, subfamily IC - Nitrosococcus halophilus (strain Nc4) - 10 TMS
Pfam: PF00689, PF00690, PF00122, PF00702, PF01476

3.A.3.2.30  Pleasma membrane Ca2+-ATPase of parenchymal tissue of the liver fluke, PMCA. Interacts with a calmodulin-like protein, FhCaM1 in a calcium ion dependent fashion (Moore et al. 2012).
Example: PMCA of Fasciola helpatica [Animals]
Substrates: calcium(2+)
Protein: I6TXB9 - Plasma membrane Ca-ATPase - Fasciola hepatica (Liver fluke) - 8 TMS

3.A.3.2.31  Sarcoplasmic reticulum Ca2+ ATPase, Atp6. The inhibitors, artemisinin and its anti-malarial derivatives, artesunate and artemether, bind to a hydrophobic pocket in a transmembrane region near the membrane surface (Naik et al. 2011; Meier et al. 2018). Other inhibitors include arterolane and thapsigargin (Meier et al. 2018). Small phenolic inhibitors of PfATP6, may be prototypical antimalarials (Sobota et al. 2025).
Example: Atp6 of Plasmodium falciparum [Alveolata]
Substrates: calcium(2+)
Protein: ATP6 (Q08853) - Calcium-transporting ATPase - Plasmodium falciparum (isolate K1 / Thailand) - 10 TMS - Membrane / Multi-pass membrane protein

3.A.3.2.32  Lobster intracellular SERCA Ca2+ ATPase of 1020 aas. In related species, expression of the gene is increased under hypersaline conditions, and the enzyme is ivolved in salinity stress adaptation (Wang et al. 2013).
Example: ATPase of Palinurus argus [animals (Arthropods)]
Substrates: calcium(2+)
Protein: Q49LV5 - SERCA - Panulirus argus (Caribbean spiny lobster) - 11 TMS

3.A.3.2.33  Crustacian plasma membrane calcium ATPase of 1170 aas (Chen et al. 2013).
Example: Calcium ATPase of Callinectes sapidus (blue crab) [Animals]
Substrates: calcium(2+)
Protein: H9CZN9 - Plasma membrane calcium ATPase - Callinectes sapidus (Blue crab) - 8 TMS

3.A.3.2.34  Ca2+/Mn2+-exporting ATPase, Pmr1 of 899 aas (Furune et al. 2008). It plays a role in the control of cell division involving Mn2+ sensitivity and the Cwh43 protein (see TC# 9.B.131.1.9 for details) (Nakazawa et al. 2019).
Example: Pmr1 of Schizosaccharomyces pombe [Yeast]
Substrates: calcium(2+)
Protein: pmr1 (O59868) - Calcium-transporting ATPase 1 - Schizosaccharomyces pombe (strain 972 / ATCC 24843) (Fission yeast) - 9 TMS - Endoplasmic reticulum membrane / Multi-pass membrane protein

3.A.3.2.35  Calcium-exporting ATPase, Pmc1 of 1096 aas (Furune et al. 2008)..
Example: Pmc1 of Schizosaccharomyces pombe [Yeast]
Substrates: calcium(2+)
Protein: pmc1 (Q9HDW7) - Calcium-transporting ATPase 2 - Schizosaccharomyces pombe (strain 972 / ATCC 24843) (Fission yeast) - 12 TMS - Vacuole membrane / Multi-pass membrane protein

3.A.3.2.36  SERCA Ca2+-ATPase of 1093 aas (Docampo et al. 2013).
Example: SERCA ATPase of Toxoplasma gondii [Alveolata]
Substrates: calcium(2+)
Protein: Q5IH90 - Calcium ATPase SERCA-like - Toxoplasma gondii - 10 TMS

3.A.3.2.37  SERCA P-type ATPase of 1036 aas.
Example: SERCA ATPase of Paramecium tetraurelia [Alveolata (Ciliates)]
Substrates: calcium(2+)
Protein: O76974 - Sarco/endoplasmic reticulum Ca2+ -ATPase - Paramecium tetraurelia - 10 TMS

3.A.3.2.38  Plasma membrane Ca2+ ATPase (PMCA) of 1146 aas (Plattner 2014).
Example: PMCA of Paramecium tetraurelia [Alveolata]
Substrates: calcium(2+)
Protein: Q3SEE6 - PMCA2 protein - Paramecium tetraurelia - 9 TMS

3.A.3.2.39  Plasma membrae Ca2+ ATPase (PMCA) of 1064 aas (Lescasse et al. 2005).
Example: PMCA of Oxytricha trifallax (Sterkiella histriomuscorum) [Alveolata (ciliates)]
Substrates: calcium(2+)
Protein: Q6RXX1 - Ca++-ATPase - Oxytricha trifallax - 10 TMS

3.A.3.2.40  Plasma membrane Ca2+ ATPase, isoform 2, of 1243 aas, ATP2b2 or PMCA2 or ATP2B2. The mouse orthologue, of 1198 aas (P9R0I7), when mutated (I1023S in TMS 10 and R561S in the catailytic core) gives rise to semi-dominant hearing loss (Carpinelli et al. 2013). Neuroplastin (TC# 8.A.23.1.8) expression is essential for hearing and hair cell PMCA expression (Lin et al. 2021). Erbin interacts with NHERF1 and Ezrin to stabilize a membrane ErbB2 signaling complex in HER2-positive breast cancer (Jeong et al. 2025).
Example: ATP2b2 of Homo sapiens [Animals]
Protein: ATP2B2 (Q01814) - Plasma membrane calcium-transporting ATPase 2 - Homo sapiens (Human) - 8 TMS - Cell membrane / Multi-pass membrane protein

3.A.3.2.41  P-type Na+-ATPase of 889 aas (Takemura et al. 2009).
Example: Na+-ATPase of Exiguobacterium aurantiacum [Bacteria (Firmicutes)]
Substrates: sodium(1+)
Protein: A8R5V4 - P-type Na+-ATPase - Exiguobacterium aurantiacum - 10 TMS

3.A.3.2.42  Plasma membrane Ca2+-ATPase of 1033 aas, ACA12. Can replace ACA9 which is normally required for male fertility. ACA12 is not stimulated by calmodulin (Limonta et al. 2014).
Example: ACA12 of Arabidopsis thaliana [Plants]
Substrates: calcium(2+)
Protein: ACA12 (Q9LY77) - Calcium-transporting ATPase 12, plasma membrane-type - Arabidopsis thaliana (Mouse-ear cress) - 12 TMS - Membrane / Multi-pass membrane protein

3.A.3.2.43  SERCA1 of 1001 aas. Several 3-D structures are known (e.g., 3W5B). One has an ATP analogue, a Mg2+ and two Ca2+ ions in the respective binding sites (Toyoshima and Mizutani 2004). In this state, the ATP reorganizes the three cytoplasmic domains (A, N and P), which are widely separated without nucleotide, by directly bridging the N and P domains. The structure of the P-domain itself is altered by the binding of the ATP analogue and Mg2+. As a result, the A-domain is tilted so that one of the TMSs moves to lock the cytoplasmic gate of the transmembrane Ca2+-binding sites. This appears to be the mechanism for occluding the bound Ca2+ ions, before releasing them into the lumen of the sarcoplasmic reticulum (Toyoshima and Mizutani 2004). Molecular dynamics simulations provided evidence for the role of the Mg2+ and K+ bound states in the transport mechanism (Espinoza-Fonseca et al. 2014). Animal SERCAs are inhibited by three short single TMS membrane proteins, phospholamban (TC# 1.A.50.1), sarcolipin (1.A.50.2) and myoregulin (1.A.50.3), and the inhibitory actions of these peptides on SERCA are counteracted by a peptide called DWORF (Dwarf ORF) (Nelson et al. 2016; Anderson et al. 2015). Norimatsu et al. 2017 have resolved the first layer of phospholipids surrounding the transmembrane helices. Phospholipids follow the movements of associated residues, causing local distortions and changes in thickness of the bilayer. The entire protein tilts during the reaction cycle, governed primarily by a belt of Trp residues, to minimize energy costs accompanying the large perpendicular movements of the transmembrane helices. A class of Arg residues extend their side chains through the cytoplasm to exploit phospholipids as anchors for conformational switching (Norimatsu et al. 2017). The human ortholog (O14983) is 96% identical to this rabbit enzyme. These enzymes are inhibited by the fungal mycotoxins, cyclopiazonic acid and thapsigargin (Darby et al. 2016; Houdou et al. 2019). The human ortholog is 97% identical and is of the same length. The SERCA residue Glu340 mediates interdomain communication that guides Ca2+ transport (Geurts et al. 2020). The SERCA Ca2+-ATPase may serve as a calcium-sensitive membrane-endoskeleton sensor in the sarcoplasmic reticulum (Nakamura et al. 2021). The C-terminal proton release pathway is a functional element of SERCA which provides a mechanistic model for its operation in the catalytic cycle of the pump (Espinoza-Fonseca 2021).
Example: SERCA of Oryctolagus cuniculus (rabbit) [Animals]
Substrates: magnesium(2+), potassium(1+)
Protein: ATP2A1 (P04191) - Sarcoplasmic/endoplasmic reticulum calcium ATPase 1 - Oryctolagus cuniculus (Rabbit) - 8 TMS - Endoplasmic reticulum membrane / Multi-pass membrane protein
Structures: 1IWO, 1KJU, 1SU4, 1T5S, 1T5T, 1VFP, 1WPG, 1XP5, 2AGV, 2BY4, 2C88, 2C8K, 2C8L, 2C9M, 2DQS, 2EAR, 2EAT, 2EAU, 2O9J, 2OA0, 2VOY, 2YFY, 2ZBD, 2ZBE, 2ZBF, 2ZBG, 3AR2, 3AR3, 3AR4, 3AR5, 3AR6, 3AR7, 3AR8, 3AR9, 3B9B, 3B9R, 3BA6, 3FGO, 3FPB, 3FPS, 3J7T, 3N5K, 3N8G, 3W5A, 3W5B, 3W5C, 3W5D, 4BEW, 4H1W, 4J2T, 4KYT, 4NAB, 4UU0, 4UU1, 4XOU, 4Y3U, 4YCL, 3tlm, 4ycm, 4YCN, 5A3Q, 5A3R, 5A3S, 5NCQ, 5XA7, 5XA8, 5XA9, 5XAA, 5XAB, 5ZMV, 5ZMW, 6HEF, 6RB2, 6YAA

3.A.3.2.44  Crayfish basolateral plasma membrane Ca2+-ATPase, PMCA, of 1190 aas (Wheatly et al. 2007). 80% identical to the human orthologue.
Example: PMCA of Procambarus clarkii (Red swamp crayfish)
Substrates: calcium(2+)
Protein: Q6SLH6 - Calcium-transporting ATPase - Procambarus clarkii (Red swamp crayfish) - 8 TMS - Membrane / Multi-pass membrane protein

3.A.3.2.45  The calmodulin-sensitive plasma membrane Ca2+-ATPase (PMCA) of 1080 aas and 10 TMSs. It has a non-canonical calmodulin (CaM) binding domain that contains a C-terminal 1-18 motif (Pérez-Gordones et al. 2017).
Example: PMCA of Trypanosoma equiperdum
Protein: AQT20549.1 - plasma membrane Ca2+-ATPase - Trypanosoma equiperdum - 10 TMS

3.A.3.2.46  Ca2+-ATPase of 880 aas and 10 TMSs, Ca1. Key intermediates have been identified; Ca2+ efflux is rate-limited by phosphoenzyme formation. The transport process involves reversible steps and an irreversible step that follows release of ADP and extracellular release of Ca2+ (Dyla et al. 2017).
Example: Ca1 of Listeria monocytogenes
Substrates: calcium ion
Protein: GAT39076.1 - ATPase - Listeria monocytogenes - 9 TMS

3.A.3.2.47  Putative Ca2+ P-type ATPase, TMEM94, of 1356 aas and 10 TMSs in the usual 2 + 2 + 6 TMS arrangement. This protein is very distantly related to all other members of the 3.A.3.2 family within the P-type ATPase superfamily, and therefore may have a different or unique function (Zhang et al. 2018). It may functioin with NPC2 of 123 aas and 1 N-terminal TMS. ERMA (TMEM94) transports Mg2+ uptake in the endoplasmic reticulum (Vishnu et al. 2024). The ER is a major Mg2+ compartment refilled by TMEM94. ERMA uniquely combines a P-type ATPase domain and a GMN motif for ERMg2+ uptake. A tyrosine residue is crucial for Mg2+ binding, and activity is a mechanism conserved in both prokaryotic (MgtB and MgtA) and eukaryotic Mg2+ ATPases. Cardiac dysfunction by haploinsufficiency, abnormal Ca2+ cycling in mouse Erma+/- cardiomyocytes, and ERMA mRNA silencing in human iPSC-cardiomyocytes collectively define ERMA as an essential component of ERMg2+ uptake in eukaryotes (Vishnu et al. 2024).
Example: TMEM94 of Homo sapiens
Substrates: magnesium(2+)
Protein: TMEM94 (Q12767) - Transmembrane protein 94 - Homo sapiens (Human) - 8 TMS - Membrane / Multi-pass membrane protein

3.A.3.2.48  Sarco/endoplasmic reticulum Ca2+ ATPase of 1018 aas and 10 TMSs (Roegner et al. 2018).
Example: SARCA of Callinectes sapidus
Substrates: calcium ion
Protein: AWW24964.1 - sarco/endoplasmic reticulum Ca2+ ATPase - Callinectes sapidus - 7 TMS

3.A.3.2.49  Sarcoplasmic reticular Calcium-ATPase of 993 aas and 10 TMSs. Elongation and contraction of scallop sarcoplasmic reticulum (SR): ATP Stabilizes Ca2+-ATPase crystalline array elongation of SR vesicles (Nakamura et al. 2022).
Example: Ca2+-ATPase of Mizuhopecten yessoensis (Yesso scallop)
Substrates: calcium ion
Protein: BAA37143.1 - calcium-ATPase - Mizuhopecten yessoensis - 9 TMS

3.A.3.2.50  Plasma membrane calcium-transporting ATPase, ATP2B3, of 1220 aas and 10 TMSs. This 3ATP-driven Ca2+ ion pump is involved in the maintaining basal intracellular Ca2+ levels at the presynaptic terminals (Calì et al. 2015; Tauber et al. 2016). It uses ATP as an energy source to transport cytosolic Ca2+ ions across the plasma membrane to the extracellular compartment, and may counter-transport protons. The plasma membrane calcium ATPase, powered by glycolysis, is the main mechanism for calcium clearance in the hippocampal pyramidal neuron (Alves and Oliveira 2024).
Example: ATP2B3 of Homo sapiens
Substrates: calcium(2+), hydron
Protein: ATP2B3 (Q16720) - Plasma membrane calcium-transporting ATPase 3 - Homo sapiens (Human) - 8 TMS - Cell membrane / Multi-pass membrane protein

3.A.3.2.51  Ca2+/Na+/H+-ATPase, ATP4, putative, of 1264 aas
Example: ATP4 of Plasmodium falciparum
Substrates: calcium(2+), sodium(1+), hydron
Protein: CZT99281 - CZT99281.1 non-SERCA-type Ca2+ -transporting P-ATPase - Plasmodium falciparum 3D7 - 8 TMS

3.A.3.2.52  Putative Ca2+ ATPase, ATP9, of 1834 aas.
Example: ATP9 of Plasmodium falciparum
Substrates: calcium(2+)
Protein: VWP77801.1 - E1-E2 ATPase, putative - Plasmodium falciparum 3D7 - 8 TMS

3.A.3.2.53  CtpF, a probable Ca2+ ATPase of 905 aas and 10 TMSs in a 2 + 2 + 6 TMS arrangement. Specific targeting to the Mycobacterium tuberculosis P-type ATPase membrane transporter, CtpF, by antituberculous compounds obtained by structure-based design, has been demonstrated (Santos et al. 2023).
Example: CtpF of Mycobacterium tuberculosis
Substrates: calcium ion
Protein: ctpF (P9WPS8) - Probable cation-transporting ATPase F - Mycobacterium tuberculosis (strain CDC 1551 / Oshkosh) - 10 TMS - Cell membrane / Multi-pass membrane protein

3.A.3.2.54  Cation-transporting P-type ATPase of 1016 aas and probably 10 TMSs (Gaschignard et al. 2024).
Example: P-type ATPase of Desulfobacteraceae bacterium
Substrates: inorganic cation
Protein: HGT59616.1 - MAG TPA: cation-transporting P-type ATPase - Desulfobacteraceae bacterium - 10 TMS

3.A.3.3.1  H+-ATPase (efflux) Plants; fungi; protozoa; slime molds; archaea H+-ATPase, plasma membrane of Neurospora crassa
Substrates: hydron
Protein: pma-1 (P07038) - Plasma membrane ATPase - Neurospora crassa (strain ATCC 24698 / 74-OR23-1A / CBS 708.71 / DSM 1257 / FGSC 987) - 10 TMS - Cell membrane / Multi-pass membrane protein
Structures: 1MHS
PMIDs: 2876429, 2876992, 12655011, 12712197, 2524486, 2144525, 1830591, 1386255, 8106434
Pfam: PF00690, PF00122, PF00702

3.A.3.3.2  H+ (in)/K+ (out) Mg2+-ATPase (antiporter) Protozoa H+/K+ antiport ATPase 1A of Leishmania donovani
Substrates: magnesium(2+), potassium(1+), hydron
Protein: H1A (P11718) - Probable proton ATPase 1A - Leishmania donovani - 10 TMS - Membrane / Multi-pass membrane protein
PMIDs: 2828921, 2469011
Pfam: PF00690, PF00122, PF00702

3.A.3.3.3  Mn2+/Cd2+-ATPase, MntA (Hao et al. 1999).
Example: MntA of Lactobacillus plantarum [Bacteria]
Substrates: cadmium(2+), manganese(2+)
Protein: Q9X6G0 - MntA - Lactobacillus plantarum - 9 TMS - Cell membrane / Multi-pass membrane protein
PMIDs: 10543781
Pfam: PF00122, PF00702